4-amino-4-deoxy-alpha-L-arabinopyranosyl ditrans,octacis-undecaprenyl phosphate:KDO2-lipid A 4-amino-4-deoxy-alpha-L-arabinopyranosyltransferase
KEGG reaction R09781

Equation
KDO2-lipid A + Undecaprenyl phosphate alpha-L-Ara4N <=> alpha-Kdo-(2->4)-alpha-Kdo-(2->6)-[4-P-L-Ara4N]-lipid A + di-trans,poly-cis-Undecaprenyl phosphate

Compounds
  KDO2-lipid A (C06026, C110H202N2O39P2)
  Undecaprenyl phosphate alpha-L-Ara4N (C16157, C60H100NO7P)
  di-trans,poly-cis-Undecaprenyl phosphate (C17556, C55H91O4P)
  alpha-Kdo-(2->4)-alpha-Kdo-(2->6)-[4-P-L-Ara4N]-lipid A (C19890, C115H211N3O42P2)

Substrate-product pairs
  KDO2-lipid A / alpha-Kdo-(2->4)-alpha-Kdo-(2->6)-[4-P-L-Ara4N]-lipid A (RC00005)
  Undecaprenyl phosphate alpha-L-Ara4N / di-trans,poly-cis-Undecaprenyl phosphate (RC00005)

Pathways
  Lipopolysaccharide biosynthesis (map00540)

Enzymes
  lipid IVA 4-amino-4-deoxy-L-arabinosyltransferase (EC 2.4.2.43)

Orthologs
  4-amino-4-deoxy-L-arabinose transferase (arnT, pmrK, K07264): E. coli arnT
